CMP-3-deoxy-D-manno-octulosonate biosynthesis in Bordetella pertussis (strain Tohama I / ATCC BAA-589 / NCTC 13251)

Class: Nucleotide-sugar biosynthesis

Sub-pathway: CMP-3-deoxy-D-manno-octulosonate from 3-deoxy-D-manno-octulosonate and CTP
Step 1 of 1: 3-deoxy-manno-octulosonate cytidylyltransferase, gene kdsB (BP2768), UniProt Q7VVB0, EC 2.7.7.38
  3-deoxy-alpha-D-manno-oct-2-ulosonate + CTP = CMP-3-deoxy-beta-D-manno-octulosonate + diphosphate [RHEA:23448]
  Location: Cytoplasm
  Evidence for the pathway: by sequence model
